Pak3 (MGI:MGI:1339656)
Organism: Mus musculus
Type: Gene Ontology causal activity model

Annotated activities:
- Pak3 acts causally upstream of or within dendritic spine development [genetic interaction: PMID 23509247]
- Pak3 acts causally upstream of or within obsolete cellular response to organic cyclic compound [direct assay: PMID 23509247]
- Pak3 has protein kinase activity [direct assay: PMID 23509247]